# CadR-PbrR regulon

Organism: Alcanivorax borkumensis SK2
Source: RegPrecise 3
Regulator type: Transcription factor
Regulation mode: activator
Size: 2 genes in 1 operons
Method: comparative genomics reconstruction; positions are relative to the first gene's start codon

Regulated operons:
Operon czcD2-lspA
  Site: ACCTTATAGTAGCTTTATAGT at -61 (score 5.5)
  czcD2 (ABO_1368): Co/Zn/Cd efflux protein
  lspA (ABO_1369): Lipoprotein signal peptidase (EC 3.4.23.36)

Biological process: Lead resistance; Cadmium resistance
Effector: Lead ion, (Pb2+); Cadmium, ion (Cd2+)
Regulator family: MerR
Regulator locus tag: ABO_1367
Regulog: CadR-PbrR - Oceanospirillales/Alteromonadales
